Caption: TBI‐driven Akt/PKC‐GLT‐1 dysregulation and glutamate excitotoxicity in neuronal apoptosis. TBI activates the Akt and PKC pathways in astrocytes and negatively regulates GLT‐1 expression, resulting in a decrease in glutamate reuptake by EAAT1 (corresponding to GLT‐1) and an accumulation of extracellular glutamate. At the same time, IL‐1 impairs the uptake of glutamate in astrocytes through a calcium/PKC‐mediated mechanism and promotes system XC‐activity, which exacerbates glutamate release from astrocytes. Glutamate release is also triggered by overactivation of NMDA receptors on astrocytes. At the neuronal level, extracellular accumulation of glutamate overactivates NMDA receptors and AMPA receptors at synapses, triggering a massive inward flow of Ca2+, activation of calcium‐dependent p53, and expression of neuronal apoptosis‐related genes, leading to apoptosis, structural damage, and disruption of neural circuits, ultimately resulting in CNS dysfunction
Paper: Pathological Roles of Astrocytes in Traumatic Brain Injury. Di Wu, et al. CNS Neurosci Ther. 2026 Apr;32(4). PMC13070886, F3
Pathway figure: TBI‐driven Akt/PKC‐GLT‐1 dysregulation and glutamate excitotoxicity in neuronal apoptosis
